ATP6V0B (Homo sapiens): relations recorded in HumanCyc
These relations were computed from reaction records, so a cited paper may support only one of the underlying steps.

ATP6V0B catalyses a step that follows the step catalysed by AK1 [PMID 40615, 9572882, 9916796, 10888887, 11912132, 17662945 and 3 more]; AK2 [PMID 9572882, 9916796, 10888887, 18157129, 18632794, 19113919]; AK3 [PMID 9572882, 9916796, 10888887, 18157129, 18632794, 19113919]; AK4 [PMID 9572882, 9916796, 10888887, 18157129, 18632794, 19113919]; AK5 [PMID 9572882, 9916796, 10215863, 10888887, 18157129, 18632794 and 1 more]; AK7 [PMID 9572882, 9916796, 10888887, 18157129, 18632794, 19113919]; AK8 [PMID 9572882, 9916796, 10888887, 18157129, 18632794, 19113919]; DNM1 [PMID 9572882, 9916796, 10888887, 18157129, 18632794, 19113919]; DNM1L [PMID 9572882, 9916796, 10888887, 18157129, 18632794, 19113919]; DNM2 [PMID 9572882, 9916796, 10888887, 18157129, 18632794, 19113919]; DNM3 [PMID 9572882, 9916796, 10888887, 18157129, 18632794, 19113919]; GUK1 [PMID 177353, 211390, 6248551, 8663313, 9572882, 9916796 and 5 more]; LHPP [PMID 9572882, 9916796, 10888887, 18157129, 18632794, 19113919]; LSG1 [PMID 9572882, 9916796, 10888887, 18157129, 18632794, 19113919]; MTG1 [PMID 9572882, 9916796, 10888887, 18157129, 18632794, 19113919]; NADK [PMID 9572882, 9916796, 10888887, 11594753, 18157129, 18632794 and 1 more]; NAXD [PMID 9572882, 9916796, 10888887, 18157129, 18632794, 19113919 and 1 more]; NME1 [PMID 9572882, 9916796, 9924799, 10224039, 10888887, 12628346 and 3 more]; NME2 [PMID 9572882, 9916796, 9924799, 10224039, 10888887, 12628346 and 3 more]; NME2P1 [PMID 9572882, 9916796, 10888887, 18157129, 18632794, 19113919]; NME3 [PMID 9572882, 9916796, 10224039, 10888887, 12628346, 18157129 and 2 more]; NME4 [PMID 9098850, 9572882, 9916796, 10224039, 10888887, 12628346 and 3 more]; NME5 [PMID 9572882, 9916796, 10224039, 10888887, 12628346, 18157129 and 2 more]; NME6 [PMID 9572882, 9916796, 10224039, 10888887, 12628346, 18157129 and 2 more]; NME7 [PMID 9572882, 9916796, 10224039, 10888887, 12628346, 18157129 and 2 more].
ATP6V0B catalyses a step that follows the step catalysed by NOCT [PMID 9572882, 9916796, 10888887, 18157129, 18632794, 19113919 and 1 more]; NTPCR [PMID 9572882, 9916796, 10888887, 17291528, 18157129, 18632794 and 1 more]; PPA1 [PMID 9572882, 9916796, 10888887, 18157129, 18632794, 19113919]; PPA2 [PMID 9572882, 9916796, 10888887, 18157129, 18632794, 19113919]; PRUNE1 [PMID 9572882, 9916796, 10888887, 18157129, 18632794, 19113919].
ATP6V0B catalyses a step that precedes the step catalysed by ADCY1 [PMID 9572882, 9916796, 10888887, 18157129, 18632794, 19113919]; ADCY10 [PMID 9572882, 9916796, 10888887, 18157129, 18632794, 19113919]; ADCY2 [PMID 9572882, 9916796, 10888887, 18157129, 18632794, 19113919]; ADCY3 [PMID 9572882, 9916796, 10888887, 18157129, 18632794, 19113919]; ADCY4 [PMID 9572882, 9916796, 10888887, 18157129, 18632794, 19113919]; ADCY5 [PMID 9572882, 9916796, 10888887, 18157129, 18632794, 19113919]; ADCY6 [PMID 9572882, 9916796, 10888887, 18157129, 18632794, 19113919]; ADCY7 [PMID 9572882, 9916796, 10888887, 18157129, 18632794, 19113919]; ADCY8 [PMID 9572882, 9916796, 10888887, 18157129, 18632794, 19113919]; ADCY9 [PMID 9572882, 9916796, 10888887, 18157129, 18632794, 19113919]; CGAS [PMID 9572882, 9916796, 10888887, 18157129, 18632794, 19113919 and 1 more]; ENTPD1 [PMID 8529670, 8955160, 9572882, 9916796, 10888887, 18157129 and 2 more]; ENTPD3 [PMID 9572882, 9916796, 10888887, 18157129, 18632794, 19113919]; ENTPD8 [PMID 9572882, 9916796, 10888887, 18157129, 18632794, 19113919]; NADK [PMID 9572882, 9916796, 10888887, 11594753, 18157129, 18632794 and 1 more]; NME1 [PMID 9572882, 9916796, 9924799, 10224039, 10888887, 12628346 and 3 more]; NME2 [PMID 9572882, 9916796, 9924799, 10224039, 10888887, 12628346 and 3 more]; NME2P1 [PMID 9572882, 9916796, 10888887, 18157129, 18632794, 19113919]; NME3 [PMID 9572882, 9916796, 10224039, 10888887, 12628346, 18157129 and 2 more]; NME4 [PMID 9098850, 9572882, 9916796, 10224039, 10888887, 12628346 and 3 more]; NME5 [PMID 9572882, 9916796, 10224039, 10888887, 12628346, 18157129 and 2 more]; NME6 [PMID 9572882, 9916796, 10224039, 10888887, 12628346, 18157129 and 2 more]; NME7 [PMID 9572882, 9916796, 10224039, 10888887, 12628346, 18157129 and 2 more]; OAS1 [PMID 3753689, 9572882, 9916796, 10888887, 18157129, 18632794 and 1 more]; OAS2 [PMID 3350819, 9572882, 9916796, 10888887, 18157129, 18632794 and 1 more].
ATP6V0B catalyses a step that precedes the step catalysed by OAS3 [PMID 3350819, 9572882, 9880533, 9916796, 10888887, 18157129 and 2 more].